Organism: Mus musculus
Source: PhosphoSitePlus regulatory sites

Modified sites with a known effect (1):
- Y135 phosphorylation: SWEVIEGyRAQHSQH | domain ELFV_dehydrog_N | function: enzymatic activity, induced | process: carcinogenesis, induced | PMID 36516759

Protein: Glud1 (glutamate dehydrogenase 1)
Protein type: Amino Acid Metabolism - alanine, aspartate and glutamate; Amino Acid Metabolism - arginine and proline; EC 1.4.1.3; Energy Metabolism - nitrogen; Mitochondrial; Other Amino Acids Metabolism - D-Glutamine and D-glutamate; Oxidoreductase
UniProt: P26443
